# osmC

Organism: Escherichia coli K-12 MG1655
Source: RegulonDB 14.5
Location: 1556625-1557056, forward strand
Promoter sequences: the transcription start is the capital letter

Genes in order:
1. osmC (b1482): osmotically inducible peroxiredoxin OsmC

Transcription units:
- osmC, from promoter osmCp1 (sigma70), start -29 from osmC, sequence gccggattttattcggaatatcctgcttatcctcgtgctgtttctcacgtagtctataatTtcctttttaagcccacagga; activated by RcsB-phosphorylated, NhaR-Na+, ppGpp; repressed by H-NS, Lrp. Weak evidence, PMID 31964733, 32349403, 32385082.
- osmC, from promoter osmCp2 (sigma38), start -19 from osmC, sequence attcggaatatcctgcttatcctcgtgctgtttctcacgtagtctataatttcctttttaAgcccacaggagagcaacaat; activated by Lrp; repressed by H-NS. Weak evidence, PMID 31964733, 32349403, 32385082.
